Glucocorticoid receptor Signaling
Organism: Homo sapiens
SIGNOR pathway: SIGNOR-GCR

Glucocorticoids are steroid hormones involved in various metabolic and homeostatic functions. They are synthesized by the adrenal cortex and their physiological and pharmacological actions are mediated through binding with the glucocorticoid receptor (GR). The glucocorticoid receptor, also known as NR3C1, translocates in the nucleus and modulates, positively or negatively, the transcription of thousands of genes by direct binding to DNA response elements and/or by physically associating with other transcription factors.

Causal relations, from stimulus to outcome:
- NFKB1 (Nuclear factor NF-kappa-B p105 subunit) [nuclear factor] is a component of NfKb-p65/p50 (complex) [nuclear factor].
  Evidence (PMID 9450761; Homo sapiens): Here we report the crystal structure at 2.9 a resolution of the p50/p65 heterodimer bound to the kappab dna
- STAT5A (Signal transducer and activator of transcription 5A) [nuclear factor] is a component of NR3C1/STAT5A (complex) [nuclear factor].
  Evidence (PMID 8878484; Homo sapiens): We show here that the glucocorticoid receptor can act as a transcriptional co-activator for stat5 and enhance stat5-dependent transcription. Stat5 forms a complex with the gluco-corticoid receptor which binds to dna independently of the gre. This complex formation between stat5 and the glucocorticoid receptor diminishes the glucocorticoid response of a gre-con-taining promoter.
- cortisone (chemical) up-regulates NR3C1 [nuclear factor] by chemical activation.
  Evidence (PMID 14817168; Homo sapiens; allergy)
- dehydroepiandrosterone (chemical) up-regulates NR3C1 [nuclear factor] by chemical activation.
  Evidence (PMID 9489820; Homo sapiens; systemic lupus erythematosus)
- betamethasone (chemical) up-regulates NR3C1 [nuclear factor] by chemical activation.
  Evidence (PMID 17561562; Homo sapiens; dermatitis)
- budesonide (chemical) up-regulates NR3C1 [nuclear factor] by chemical activation.
  Evidence (PMID 6958488; Homo sapiens; nasal polyposys)
  Evidence (PMID 9657565; Homo sapiens; allergic rhinitis)
  Evidence (PMID 11208622; Homo sapiens; ashma)
  Evidence (PMID 9753485; Homo sapiens; Crohn's Disease)
- budesonide (chemical) up-regulates the activity of NR3C1 [nuclear factor] by chemical activation.
  Evidence (PMID 9793625; in vitro): Mometasone furoate (MF, CAS 83919-23-7, Sch 32088), budesonide (BUD, CAS 51372-29-3), fluticasone propionate (FP, CAS 80474-14-2), and triamcinolone acetonide (TA, CAS-76-25-5) are corticosteroids. All of the test compounds had a higher affinity for the recombinant glucocorticoid receptor than the reference glucocorticoid receptor ligand, dexamethasone (DEX, CAS 50-02-2). All compounds showed greater potency than dexamethasone in stimulating transcription of a synthetic target gene regulated by a glucocorticoid response element.
- dexamethasone (chemical) up-regulates the activity of NR3C1 [nuclear factor] by chemical activation.
  Evidence (PMID 8282004; Chlorocebus aethiops, COS-1 cell): The sex steroid progesterone bound with an affinity (ki < 0.01 nM) even higher than that of aldosterone to the human mineralocorticoid receptor and effectively antagonized the effect of aldosterone via the human mineralocorticoid receptor in functional co-transfection assays. This indicates that progesterone has potent antimineralocorticoid properties, while its antiglucocorticoid effects were less pronounced. The partial agonistic activities of antihormones in this assay suggest a direct interaction of antihormone-receptor complexes with the response elements on the DNA. aldosterone shows a higher functional sensitivity for the human mineralocorticoid receptor than deoxycorticosterone (higher affinity) or cortisol (similar affinity). Moreover, the very high binding affinity of the human mineralocorticoid receptor for progesterone (k i < 0.0l nM) in combination with the very low agonistic activity indicates that progesterone may act as a potent human mineralocorticoid receptor antagonist that is even more effective than spironolactone (k~ = 5.7 nM), which displays no partial agonistic activity (fig. 4).
- dexamethasone (chemical) up-regulates NR3C1 [nuclear factor] by chemical activation.
  Evidence (PMID 20956975; Homo sapiens): Glucocorticoids, such as dexamethasone, have been used as in vitro inducers of adipogenesis. However, the roles of the glucocorticoid receptor (gr) in adipogenesis have not been well characterized yet. Here, we show that inhibition of gr activity using the gr antagonist ru486 prevents human mesenchymal stem cell and mouse embryonic fibroblast (mef) differentiation into adipocytes
  Evidence (PMID 27660409; Homo sapiens; diabetic macular edema): They differ according to their glucocorticoid-receptor binding affinities (dexamethasone > triamcinolone > fluocinolone) and their lipophilicity (triamcinolone > fluocinolone > dexamethasone), characteristics that may partially explain their relative potencies
- 6alpha-methylprednisolone (chemical) up-regulates NR3C1 [nuclear factor] by chemical activation.
  Evidence (PMID 1159081; Homo sapiens; inflammation)
  Evidence (PMID 9259419; Homo sapiens; rheumatoid arthritis)
  Evidence (PMID 6749443; Homo sapiens; bronchial ashma)
- prednisolone (chemical) up-regulates NR3C1 [nuclear factor] by chemical activation.
  Evidence (PMID 8342904; Homo sapiens; ashma)
  Evidence (PMID 13760840; Homo sapiens)
  Evidence (PMID 11777359; Homo sapiens; rheumatoid arthritis)
  Evidence (PMID 8335191; Homo sapiens; Crohn's Disease)
- prednisone (chemical) up-regulates NR3C1 [nuclear factor] by chemical activation.
  Evidence (PMID 8143061; Homo sapiens; asthma)
  Evidence (PMID 4188963; Homo sapiens; dermatitis)
  Evidence (PMID 9753485; Homo sapiens; Crohn's Disease)
  Evidence (PMID 4344326; Homo sapiens; Bell's palsy)
  Evidence (PMID 3930339; Homo sapiens; ulcerative colitis)
- HSP90AA1 (Heat shock protein HSP 90-alpha) down-regulates NR3C1 [nuclear factor] by binding.
  Evidence (PMID 21511880; Homo sapiens): We report the crucial underlying role of the intranuclear heat shock protein 90 molecular chaperone complex in pulsatile GR regulation. Pharmacological interference of heat shock protein 90 (HSP90) with geldanamycin during the intranuclear chaperone cycle completely ablated GR's cyclical activity, cyclical cAMP response element-binding protein (CREB) binding protein (CBP)/p300 recruitment, and the associated cyclical acetylation at the promoter region.
- NR3C1 (Glucocorticoid receptor) [nuclear factor] down-regulates the activity of MAPK14 (indirect).
  Evidence (PMID 11742987; Mus musculus): The MAP kinase p38 is also a target for negative regulation by glucocorticoids
- NR3C1 [nuclear factor] down-regulates the activity of MAPK1 (indirect).
  Evidence (PMID 11742987; Mus musculus, NIH-3T3 cell): Glucocorticoids inhibit MAP kinase via increased expression and decreased degradation of MKP-1 Both induction of MKP-1 expression and inhibition of its degradation are necessary for glucocorticoid-mediated inhibition of Erk-1/2 activation. In NIH-3T3 fibroblasts, although glucocorticoids up-regulate the MKP-1 level, they do not attenuate the proteasomal degradation of this protein and consequently they are unable to inhibit Erk-1/2 activity.
- NR3C1 [nuclear factor] increases the expression of HNF4A [nuclear factor] by transcriptional regulation.
  Evidence (PMID 17978169; Homo sapiens): Electrophoretic mobility shift, chromatin immunoprecipitation (ChIP), and streptavidin DNA binding assays revealed that DEX increased binding of HNF4alpha to the HNF4-RE and that an interaction of GR and HNF4alpha occurred at this site.
- NR3C1 [nuclear factor] represses the expression of NFKB1 [nuclear factor] by transcriptional regulation.
  Evidence (PMID 8639160; Homo sapiens): We have described how the receptor uses several means to achieve repression of the genes regulated by AP-1 and NF-KB proteins
- NR3C1 [nuclear factor] down-regulates the activity of MAPK8 (indirect).
  Evidence (PMID 11742987; Mus musculus): GR-mediated inhibition of c-Jun N-terminal kinase (JNK) activity
- NR3C1 [nuclear factor] down-regulates Inflammation (phenotype) (indirect).
  Evidence (PMID 25910399; Homo sapiens): Glucocorticoids (GCs) are the most commonly used anti-inflammatory agents to treat inflammatory and immune diseases [.. }The dogma that transrepression of genes, by tethering of the glucocorticoid receptor (GR) to DNA-bound pro-inflammatory transcription factors, is the main anti-inflammatory mechanism, is now challenged.
- NR3C1 [nuclear factor] increases the expression of NCOA1 [nuclear factor] by transcriptional regulation.
  Evidence (PMID 9590696; Homo sapiens): Transactivation of these templates depends on the association of the GR with co-activators such as SRC-1/NcoA1, GRIP-1/TIF-2/NcoA2 and p300/CBP.
- NR3C1 [nuclear factor] represses the expression of JUN [nuclear factor] by transcriptional regulation.
  Evidence (PMID 8639160; Homo sapiens): We have described how the receptor uses several means to achieve repression of the genes regulated by AP-1 and NF-KB proteins
- NR3C1 [nuclear factor] down-regulates the activity of MAPK3 (indirect).
  Evidence (PMID 11742987; Mus musculus, NIH-3T3 cell): Both induction of MKP-1 expression and inhibition of its degradation are necessary for glucocorticoid-mediated inhibition of Erk-1/2 activation.
- MAPK3 (Mitogen-activated protein kinase 3) down-regulates NR3C1 [nuclear factor] by phosphorylation at Ser226 (IDENCLLsPLAGEDD).
  Evidence (PMID 9199329; in vitro): Cyclin-dependent kinase (CDK) and mitogen-activated protein kinase (MAPK) phosphorylate the rat glucocorticoid receptor in vitro at distinct sites that together correspond to the major phosphorylated receptor residues observed in vivo; MAPK phosphorylates receptor residues threonine 171 and serine 246, whereas multiple CDK complexes modify serines 224 and 232. MAPKs and CDKs exert opposite effects on receptor transcriptional enhancement. From our results, we speculate that activators of the MAPK pathway, such as growth factors, insulin, and certain oncoproteins, or inhibitors of CDK function, such as tumor growth factor beta (TGF_), p21, and p27, might attenuate receptor-induced transcrip- tional responses. In contrast, negative regulators of MAPK, such as pKA, as well as activators of CDK, such as the cyclins or CAKs, should potentiate receptor action.
- MAPK3 up-regulates JUN [nuclear factor] by phosphorylation at Ser63 (KNSDLLTsPDVGLLK), Ser73 (VGLLKLAsPELERLI).
  Evidence (PMID 12169099; Homo sapiens): Up-regulation of c-jun mrna in cardiac myocytes requires the extracellular signal-regulated kinase cascade, but c-jun n-terminal kinases are required for efficient up-regulation of c-jun protein.
- MAPK3 up-regulates NCOA1 [nuclear factor] by phosphorylation at Thr1179 (NYGTNPGtPPASTSP), Ser1185 (GTPPASTsPFSQLAA).
  Evidence (PMID 12163482; Homo sapiens): Mapk also directly phosphorylates src-1 at thr1179 and ser1185. Phosphorylation of src-1 by mitogen-activated protein kinase (mapk) is required for optimal progesterone receptor-dependent transcription and for functional cooperation with camp response element-binding protein-binding protein
- MAPK1 (Mitogen-activated protein kinase 1) down-regulates the activity of NR3C1 [nuclear factor] by phosphorylation at Ser226 (IDENCLLsPLAGEDD).
  Evidence (PMID 9199329; in vitro): Cyclin-dependent kinase (CDK) and mitogen-activated protein kinase (MAPK) phosphorylate the rat glucocorticoid receptor in vitro at distinct sites that together correspond to the major phosphorylated receptor residues observed in vivo; MAPK phosphorylates receptor residues threonine 171 and serine 246, whereas multiple CDK complexes modify serines 224 and 232. MAPKs and CDKs exert opposite effects on receptor transcriptional enhancement. From our results, we speculate that activators of the MAPK pathway, such as growth factors, insulin, and certain oncoproteins, or inhibitors of CDK function, such as tumor growth factor beta (TGF_), p21, and p27, might attenuate receptor-induced transcrip- tional responses. In contrast, negative regulators of MAPK, such as pKA, as well as activators of CDK, such as the cyclins or CAKs, should potentiate receptor action.
- MAPK1 up-regulates the activity of JUN [nuclear factor] by phosphorylation.
  Evidence (PMID 23616010; Homo sapiens): Erk also undergoes rapid translocation into the nucleus, where it phosphorylates and activates a variety of transcription factor targets, including sp1, e2f, elk-1, and ap1.
- MAPK1 up-regulates NCOA1 [nuclear factor] by phosphorylation at Ser395 (PSVNPSIsPAHGVAR), Thr1179 (NYGTNPGtPPASTSP), Ser1185 (GTPPASTsPFSQLAA).
  Evidence (PMID 10660621; Homo sapiens): Furthermore, erk-2 phosphorylated threonine 1179 and serine 1185 (and to a lesser extent, serine 395) in vitro, suggesting the importance of this pathway for src-1 regulation. Treatment of cells expressing src-1 with epidermal growth factor enhanced the ligand-dependent, progesterone receptor-mediated activation of a target reporter gene.
- MAPK1 down-regulates MAPK14 (indirect).
  Evidence (PMID 11842088; Homo sapiens, macrophage): In addition, immunoblot and immunostaining analysis revealed that phosphorylation of erk was increased by treatment with sb203580;whereas pd98059 increased the phosphorylation of p38, which implies a seesaw-like balance between erk and p38 phosphorylation.
  Evidence (PMID 18481201; Homo sapiens): In addition, immunoblot and immunostaining analysis revealed that phosphorylation of erk was increased by treatment with sb203580;whereas pd98059 increased the phosphorylation of p38, which implies a seesaw-like balance between erk and p38 phosphorylation.
- MAPK8 (Mitogen-activated protein kinase 8) up-regulates the activity of JUN [nuclear factor] by phosphorylation at Ser73 (VGLLKLAsPELERLI), Ser63 (KNSDLLTsPDVGLLK).
  Evidence (PMID 8137421; Chlorocebus aethiops, COS-7 cell): JNK1 binds to the c-Jun transactivation domain and phosphorylates it on Ser-63 and Ser-73. The effect on AP-1 transcriptional activity results, in part, from enhanced phosphorylation of the c-Jun NH2-terminal activation domain.
  Evidence (PMID 8137421; Chlorocebus aethiops, COS cell): The jnk-mediated phosphorylation of both ser63 and ser73 within the transactivation domain of c-jun potentiates its transcriptional activity.
- MAPK14 (Mitogen-activated protein kinase 14) up-regulates NR3C1 [nuclear factor] by phosphorylation at Ser211 (PGKETNEsPWRSDLL).
  Evidence (PMID 15817653; Homo sapiens): We found serine 211 of the human gr to be a substrate for p38 mapk both in vitro and intracellularly. Mutation of this site to alanine greatly diminished gr-driven gene transcription and apoptosis.
  Evidence (PMID 20660302; Mus musculus): We demonstrate here that AMPK differentially modulates glucocorticoid action by phosphorylating the human GR at serine 211 indirectly through the activation of p38 MAPK
- MAPK14 up-regulates Proliferation (phenotype) (indirect).
  Evidence (PMID 15824134; Homo sapiens, skeletal muscle): Inhibition of p38 / MAPKs (a) promotes exit from the cell cycle, (b) prevents differentiation, and (c) insulates the cell from most external stimuli allowing the satellite cell to maintain a quiescent state. Activation of satellite cells and p38 / MAPKs occurs concomitantly, providing further support that these MAPKs function as a molecular switch for satellite cell activation
- JUN (Transcription factor Jun) [nuclear factor] up-regulates Proliferation (phenotype) (indirect).
  Evidence (PMID 9878062; Homo sapiens): Functional data suggest that c-Jun is not merely a target for activation by many of the extracellular stimuli, but that it plays a role in mediating the cellular response. In the case of growth control, three lines of evidence suggest that the transcription factor AP-1, which is composed of Fos–Jun and Jun–Jun dimers, mediates cell proliferation in response to external growth signals in the form of peptide growth factors.
- NCOA1 (Nuclear receptor coactivator 1) [nuclear factor] up-regulates STAT5A [nuclear factor] by binding.
  Evidence (PMID 12954634; Homo sapiens, breast): Ncoa-1/src-1 is an essential coactivator of stat5 that binds to the fdl motif in the alpha-helical region of the stat5 transactivation domain.
- NfKb-p65/p50 (complex: NFKB1, RELA) [nuclear factor] up-regulates Inflammation (phenotype) (indirect).
  Evidence (PMID 20457564; Homo sapiens): The nuclear factor NF-kappaB pathway has long been considered a prototypical proinflammatory signaling pathway, largely based on the role of NF-kappaB in the expression of proinflammatory genes including cytokines, chemokines, and adhesion molecules.
- NR3C1/STAT5A (complex: NR3C1, STAT5A) [nuclear factor] up-regulates Adipogenesis (phenotype) (indirect).
  Evidence (PMID 12540601; Homo sapiens): We have shown that stat5a is associated with the glucocorticoid receptor during adipogenesis in a highly regulated manner.

Genes: HNF4A, HSP90AA1, JUN, MAPK1, MAPK14, MAPK3, MAPK8, NCOA1, NFKB1, NR3C1, RELA, STAT5A